EC 3.5.1.11: penicillin amidase (BRENDA) (part 7 of 7)
Reaction: penicillin + H2O = a carboxylate + 6-aminopenicillanate

Xu, G.; Zhao, Q.; Huang, B.; Zhou, J.; Cao, F. Directed evolution of a penicillin V acylase from Bacillus sphaericus to improve its catalytic efficiency for 6-APA production (2018), Enzyme Microb. Technol., 119, 65-70 .
Organisms: Lysinibacillus sphaericus
Protein: P12256
Substrates and products: penicillin V + H2O -> 6-aminopenicillanate + phenoxyacetate (the conversion yields of 6-aminopenicillanate catalyzed by mutant enzyme T63S/S110C/N198Y reaches 98% with 20% (w/v) penicillin V as substrate, which is significantly higher than that of the wild-type enzyme (85%). The enhancement of specific activity of mutant enzyme is probably attributed to the changes in the number of hydrogen bonds within the molecules)
KM: 21.95 mM for Penicillin V (pH 6.0, 37°C, wild-type enzyme); 26.39 mM for Penicillin V (pH 6.0, 37°C, mutant enzyme T63S/S110C/N198Y)
kcat: 6.38 s-1 for Penicillin V (pH 6.0, 37°C, wild-type enzyme); 94.59 s-1 for Penicillin V (pH 6.0, 37°C, mutant enzyme T63S/S110C/N198Y)
kcat/KM: 0.29 mM-1 s-1 for Penicillin V (pH 6.0, 37°C, wild-type enzyme); 3.58 mM-1 s-1 for Penicillin V (pH 6.0, 37°C, mutant enzyme T63S/S110C/N198Y)
Specific activity: 6.9 µmol/min/mg (pH 6.0, 37°C, wild-type enzyme); 7.85 µmol/min/mg (pH 6.0, 37°C, mutant enzyme S110C); 9.37 µmol/min/mg (pH 6.0, 37°C, mutant enzyme N198Y); 11.87 µmol/min/mg (pH 6.0, 37°C, mutant enzyme T63S); 15.59 µmol/min/mg (pH 6.0, 37°C, mutant enzyme N198Y/S110C); 27.41 µmol/min/mg (pH 6.0, 37°C, mutant enzyme T63S/S110C); 31.72 µmol/min/mg (pH 6.0, 37°C, mutant enzyme T63S/N198Y); 92.49 µmol/min/mg (pH 6.0, 37°C, mutant enzyme T63S/N198Y/S110C)
Variants: N198Y (the mutant enzyme shows 1.36fold higher specific activity compared to wild-type enzyme); N198Y/S110C (the mutant enzyme shows 2.26fold higher specific activity compared to wild-type enzyme); T63S (the mutant enzyme shows 11.14fold higher specific activity compared to wild-type enzyme); T63S/N198Y (the mutant enzyme shows 4.6fold higher specific activity compared to wild-type enzyme); T63S/S110C (the mutant enzyme shows 3.97fold higher specific activity compared to wild-type enzyme); T63S/S110C/N198Y (the mutant enzyme shows 12.4fold higher specific activity and 11.3fold higher catalytic efficiency compared to wild-type enzyme. The mutant enzyme has a potential for large-scale industrial application for 6-aminopenicillanic acid production)
Subunits: x * 35000, SDS-PAGE
Molecular weight: 35000 Da (SDS-PAGE)
pH optimum: 6 (wild-type enzyme and mutant enzyme T63S/N198Y/S110C)
pH range: 5.5-6.5 (pH 5.5: about 65% of maximal activity, pH 6.5: about 60% of maximal activity, mutant enzyme T63S/S110C/N198Y); 5.5-6.5 (pH 5.5: about 70% of maximal activity, pH 6.5: about 75% of maximal activity, wild-type enzyme)
Temperature optimum: 50 °C (mutant enzyme T63S/N198Y/S110C); 60 °C (wild-type enzyme)
Temperature range: 40-60 °C (40°C: about 40% of maximal activity, 60°C: about 40% of maximal activity, mutant enzyme T63S/S110C/N198Y); 40-65 °C (40°C: about 40% of maximal activity, 65°C: about 50% of maximal activity, wild-type enzyme)
Thermal stability: 30 °C (pH 6.0, 120 min, less than 5% loss of activity, wild-type enzyme and mutant enzyme T63S/S110C/N198Y); 40 °C (pH 6.0, 120 min, 5% loss of activity, wild-type enzyme and mutant enzyme T63S/S110C/N198Y); 50 °C (pH 6.0, 120 min, about 75% loss of activity, wild-type enzyme. pH 6.0, 120 min, about 85% loss of activity, mutant enzyme T63S/S110C/N198Y); 60 °C (pH 6.0, 120 min, about 75% loss of activity, wild-type enzyme. pH 6.0, 120 min, about 95% loss of activity, mutant enzyme T63S/S110C/N198Y)
Cloning: expression in Escherichia coli BL21 (DE3)
Names used: penicillin V acylase

Ye, J.; Li, A.; Chu, T.; Pan, X.; He, B. Poly-lysine supported cross-linked enzyme aggregates of penicillin G acylase and its application in synthesis of beta-lactam antibiotics (2019), Int. J. Biol. Macromol., 140, 423-428 .
Organisms: Providencia rettgeri, Providencia rettgeri PX04
Protein: A0A2I6UI54 [Providencia rettgeri, Providencia rettgeri PX04]
Substrates and products: 2-nitro-5-[(phenylacetyl)amino]-benzoic acid + H2O -> phenylacetic acid + 5-amino-2-nitrobenzoic acid [Providencia rettgeri, Providencia rettgeri PX04]; amoxicillin + H2O -> D-4-hydroxyphenylglycine amide + 6-aminopenicillanic acid [Providencia rettgeri, Providencia rettgeri PX04]; D-hydroxyphenylglycine methyl ester + H2O -> ? [Providencia rettgeri, Providencia rettgeri PX04]
KM: 0.9919 mM for 2-nitro-5-[(phenylacetyl)amino]-benzoic acid (pH 7.0, 30°C, soluble enzyme) [Providencia rettgeri]; 1.007 mM for amoxicillin (pH 7.0, 30°C, soluble enzyme) [Providencia rettgeri]; 1.6723 mM for D-hydroxyphenylglycine methyl ester (pH 7.0, 30°C, soluble enzyme) [Providencia rettgeri]; 7.31 mM for amoxicillin (pH 7.0, 30°C, poly-lysine supported cross-linked enzyme aggregates) [Providencia rettgeri]; 7.9 mM for 2-nitro-5-[(phenylacetyl)amino]-benzoic acid (pH 7.0, 30°C, poly-lysine supported cross-linked enzyme aggregates) [Providencia rettgeri]; 11.74 mM for D-hydroxyphenylglycine methyl ester (pH 7.0, 30°C, poly-lysine supported cross-linked enzyme aggregates) [Providencia rettgeri]; 30.39 mM for 2-nitro-5-[(phenylacetyl)amino]-benzoic acid (pH 7.0, 30°C, cross-linked enzyme aggregates) [Providencia rettgeri]; 41.26 mM for amoxicillin (pH 7.0, 30°C, cross-linked enzyme aggregates) [Providencia rettgeri]; 51.15 mM for D-hydroxyphenylglycine methyl ester (pH 7.0, 30°C, cross-linked enzyme aggregates) [Providencia rettgeri]
kcat: 11.61 s-1 for D-hydroxyphenylglycine methyl ester (pH 7.0, 30°C, soluble enzyme) [Providencia rettgeri]; 11.73 s-1 for D-hydroxyphenylglycine methyl ester (pH 7.0, 30°C, cross-linked enzyme aggregates) [Providencia rettgeri]; 14.67 s-1 for amoxicillin (pH 7.0, 30°C, cross-linked enzyme aggregates) [Providencia rettgeri]; 15.7 s-1 for 2-nitro-5-[(phenylacetyl)amino]-benzoic acid (pH 7.0, 30°C, cross-linked enzyme aggregates) [Providencia rettgeri]; 16.9 s-1 for amoxicillin (pH 7.0, 30°C, soluble enzyme) [Providencia rettgeri]; 17.6 s-1 for 2-nitro-5-[(phenylacetyl)amino]-benzoic acid (pH 7.0, 30°C, soluble enzyme) [Providencia rettgeri]; 102.6 s-1 for D-hydroxyphenylglycine methyl ester (pH 7.0, 30°C, poly-lysine supported cross-linked enzyme aggregates) [Providencia rettgeri]; 142.3 s-1 for amoxicillin (pH 7.0, 30°C, poly-lysine supported cross-linked enzyme aggregates) [Providencia rettgeri]; 145.3 s-1 for 2-nitro-5-[(phenylacetyl)amino]-benzoic acid (pH 7.0, 30°C, poly-lysine supported cross-linked enzyme aggregates) [Providencia rettgeri]
kcat/KM: 0.22 mM-1 s-1 for D-hydroxyphenylglycine methyl ester (pH 7.0, 30°C, cross-linked enzyme aggregates) [Providencia rettgeri]; 0.356 mM-1 s-1 for amoxicillin (pH 7.0, 30°C, cross-linked enzyme aggregates) [Providencia rettgeri]; 0.52 mM-1 s-1 for 2-nitro-5-[(phenylacetyl)amino]-benzoic acid (pH 7.0, 30°C, cross-linked enzyme aggregates) [Providencia rettgeri]; 6.94 mM-1 s-1 for D-hydroxyphenylglycine methyl ester (pH 7.0, 30°C, soluble enzyme) [Providencia rettgeri]; 8.74 mM-1 s-1 for D-hydroxyphenylglycine methyl ester (pH 7.0, 30°C, poly-lysine supported cross-linked enzyme aggregates) [Providencia rettgeri]; 16.78 mM-1 s-1 for amoxicillin (pH 7.0, 30°C, soluble enzyme) [Providencia rettgeri]; 17.74 mM-1 s-1 for 2-nitro-5-[(phenylacetyl)amino]-benzoic acid (pH 7.0, 30°C, soluble enzyme) [Providencia rettgeri]; 18.39 mM-1 s-1 for 2-nitro-5-[(phenylacetyl)amino]-benzoic acid (pH 7.0, 30°C, poly-lysine supported cross-linked enzyme aggregates) [Providencia rettgeri]; 19.47 mM-1 s-1 for amoxicillin (pH 7.0, 30°C, poly-lysine supported cross-linked enzyme aggregates) [Providencia rettgeri]
pH optimum: 8 (soluble enzyme) [Providencia rettgeri]; 10 (poly-lysine supported cross-linked enzyme aggregates) [Providencia rettgeri]
pH range: 6-11 (pH 6.0: about 70% of maximal activity, pH 11.0: about 75% of maximal activity, soluble enzyme) [Providencia rettgeri]; 6-11 (pH 6.0: about 75% of maximal activity, pH 11.0: about 90% of maximal activity, poly-lysine supported cross-linked enzyme aggregates) [Providencia rettgeri]
Temperature optimum: 40 °C (soluble enzyme) [Providencia rettgeri]; 50 °C (poly-lysine supported cross-linked enzyme aggregates) [Providencia rettgeri]
Temperature range: 20-50 °C (20°C: about 75% of maximal activity, 50°C: about 90% of maximal activity, poly-lysine supported cross-linked enzyme aggregates) [Providencia rettgeri]; 20-50 °C (20°C: about 80% of maximal activity, 50°C: about 70% of maximal activity, soluble enzyme) [Providencia rettgeri]
Stability: amoxicillin synthesis activity of cross-linked enzyme aggregates and poly-lysine supported cross-linked enzyme aggregates is retained over twenty cycles. The amoxicillin synthesis activity of cross-linked enzyme aggregates gradually decreases. After twenty cycles, 73% of initial activity is retained. Poly-lysine supported cross-linked enzyme aggregates achieve excellent operational stability spanning twenty cycles. Poly-lysine supported cross-linked enzyme aggregates retain 97% of their initial activity after twenty conversion cycles [Providencia rettgeri]
Cloning: expressed in Escherichia coli BL21(DE3) using the pET-26b(+) expression vector [Providencia rettgeri]
Names used: penicillin G acylase [Providencia rettgeri]

Avinash, V.S.; Ramasamy, S.; Suresh, C.G.; Pundle, A. Penicillin V acylase from Pectobacterium atrosepticum exhibits high specific activity and unique kinetics (2015), Int. J. Biol. Macromol., 79, 1-7 .
Organisms: Pectobacterium atrosepticum, Pectobacterium atrosepticum ATCC BAA-672
Protein: pva (Q6D291) [Pectobacterium atrosepticum, Pectobacterium atrosepticum ATCC BAA-672]
Substrates and products: 2-nitro-5-(phenoxyacetamido)-benzoic acid + H2O -> 5-amino-2-nitrobenzoic acid + phenoxyacetate [Pectobacterium atrosepticum, Pectobacterium atrosepticum ATCC BAA-672]; penicillin V + H2O -> 6-aminopenicillanic acid + phenoxyacetic acid [Pectobacterium atrosepticum, Pectobacterium atrosepticum ATCC BAA-672]
Activators (+): 2-butanone (5% (v/v), 30 min at room temperature, 1.74fold activation) [Pectobacterium atrosepticum]; 2-mercaptoethanol (1 mM, 1.19fold activation) [Pectobacterium atrosepticum]; acetonitrile (5% (v/v), 30 min at room temperature, 1.65fold activation) [Pectobacterium atrosepticum]; CTAB (0.1%, 2.5fold activation) [Pectobacterium atrosepticum]; dithiothreitol (10 mM, 1.23fold activation) [Pectobacterium atrosepticum]; ethyl acetate (5% (v/v), 30 min at room temperature, 1.47fold activation) [Pectobacterium atrosepticum]; hexane (5% (v/v), 30 min at room temperature, 1.13fold activation) [Pectobacterium atrosepticum]; Isopropanol (5% (v/v), 30 min at room temperature, 1.95fold activation) [Pectobacterium atrosepticum]; Triton X-100 (0.1%, 1.8fold activation) [Pectobacterium atrosepticum]; Tween 20 (0.1%, 1.75fold activation) [Pectobacterium atrosepticum]
Inhibitors (-): SDS (0.1%, 90% loss of activity) [Pectobacterium atrosepticum]
Subunits: tetramer (4 * 39191, matrix-associated laser desorption ionization-mass spectrometry) [Pectobacterium atrosepticum]
Molecular weight: 154000 Da (gel filtration) [Pectobacterium atrosepticum]
pH optimum: 5 (acetate buffer) [Pectobacterium atrosepticum]
pH range: 4-6 (pH 4.0: about 40% of maximal activity, pH 6.0: about 35% of maximal activity) [Pectobacterium atrosepticum]
Temperature optimum: 45 °C [Pectobacterium atrosepticum]
Temperature range: 35-60 °C (35°C: about 60% of maximal activity, 60°C: about 35% of maximal activity) [Pectobacterium atrosepticum]
pI: 8.4 [Pectobacterium atrosepticum]
pH stability: 3-7 (the enzyme is functionally stable in the pH range 3-7 with than 80% retention in activity after 4 h. Significant reduction in activity at pH 9-11, with only 40% of the original activity retained. The enzyme is rapidly inactivated at pH 1-2) [Pectobacterium atrosepticum]
Thermal stability: 30 °C (15 min, the enzyme retains 87% of its original activity) [Pectobacterium atrosepticum]; 40 °C (90 min, about 35% loss of activity) [Pectobacterium atrosepticum]; 50 °C (90 min, about 50% loss of activity) [Pectobacterium atrosepticum]; 60 °C (60 min, about 80% loss of activity) [Pectobacterium atrosepticum]; 70 °C (30 min, about 80% loss of activity) [Pectobacterium atrosepticum]; 80 °C (15 min, about 90% loss of activity) [Pectobacterium atrosepticum]
Cloning: expressed in Escherichia coli, attaining a very high yield (250 mg/l) and a comparatively high specific activity (430 IU/mg) [Pectobacterium atrosepticum]
Renaturation: the enzyme starts progressively losing activity after 1.5 M guanidine hydrochloride, and is completelly inactivated at concentrations over 2 M. Dilution of guanidine hydrochloride leads to revival of the original enzyme activity within 1 h, indicating that unfolding is completely reversible [Pectobacterium atrosepticum]
Application: pharmacology (both the recombinant protein yield and the specific activity of the enzyme are very high, auguring well for application in the pharmaceutical industry for production of the pharmaceutical intermediates 6-amino penicillanic acid. Penicillin acylases find use in the pharmaceutical industry for the production of semi-synthetic antibiotics) [Pectobacterium atrosepticum]
Names used: Eca3205 [Pectobacterium atrosepticum]; penicillin V acylase [Pectobacterium atrosepticum]

Grulich, M.; Brezovsky, J.; Stepanek, V.; Palyzova, A.; Kyslikova, E.; Kyslik, P. Resolution of alpha/beta-amino acids by enantioselective penicillin G acylase from Achromobacter sp. (2015), J. Mol. Catal. B, 122, 240-247 .
Organisms: Achromobacter sp. CCM 4824, Escherichia coli
Protein: Q3ZEF0 [Achromobacter sp. CCM 4824]; pac (P06875) [Escherichia coli]
Substrates and products: N-phenylacetyl-alpha-homophenylalanine + H2O -> homophenylalanine + phenylacetate (experimentally determined E-value (enantioselectivity) towards racemic mixtures of alpha- and beta-amino acids: 80) [Escherichia coli, Achromobacter sp. CCM 4824]; N-phenylacetyl-alpha-isoleucine + H2O -> isoleucine + phenylacetate (experimentally determined E-value (enantioselectivity) towards racemic mixtures of alpha- and beta-amino acids: 80) [Escherichia coli, Achromobacter sp. CCM 4824]; N-phenylacetyl-alpha-leucine + H2O -> leucine + phenylacetate (experimentally determined E-value (enantioselectivity) towards racemic mixtures of alpha- and beta-amino acids: 80) [Escherichia coli, Achromobacter sp. CCM 4824]; N-phenylacetyl-alpha-phenylalanine + H2O -> phenylalanine + phenylacetate (experimentally determined E-value (enantioselectivity) towards racemic mixtures of alpha- and beta-amino acids: 90) [Escherichia coli, Achromobacter sp. CCM 4824]; N-phenylacetyl-alpha-tert-leucine + H2O -> tert-leucine + phenylacetate (experimentally determined E-value (enantioselectivity) towards racemic mixtures of alpha- and beta-amino acids: 105) [Achromobacter sp. CCM 4824]; N-phenylacetyl-alpha-tert-leucine + H2O -> tert-leucine + phenylacetate (experimentally determined E-value (enantioselectivity) towards racemic mixtures of alpha- and beta-amino acids: 75) [Escherichia coli]; N-phenylacetyl-beta-homoleucine + H2O -> beta-homoleucine + phenylacetate (experimentally determined E-value (enantioselectivity) towards racemic mixtures of alpha- and beta-amino acids: 55) [Escherichia coli]; N-phenylacetyl-beta-homoleucine + H2O -> beta-homoleucine + phenylacetate (experimentally determined E-value (enantioselectivity) towards racemic mixtures of alpha- and beta-amino acids: 85) [Achromobacter sp. CCM 4824]; N-phenylacetyl-beta-leucine + H2O -> beta-leucine + phenylacetate (experimentally determined E-value (enantioselectivity) towards racemic mixtures of alpha- and beta-amino acids: 60) [Escherichia coli]; N-phenylacetyl-beta-leucine + H2O -> beta-leucine + phenylacetate (experimentally determined E-value (enantioselectivity) towards racemic mixtures of alpha- and beta-amino acids: 68) [Achromobacter sp. CCM 4824]
pH optimum: 8 (assay at) [Escherichia coli, Achromobacter sp. CCM 4824]
Temperature optimum: 37 °C (assay at) [Escherichia coli, Achromobacter sp. CCM 4824]
Cloning: expression in Escherichia coli BL21 [Achromobacter sp. CCM 4824]
Names used: penicillin G acylase [Escherichia coli, Achromobacter sp. CCM 4824]

Avinash, V.S.; Panigrahi, P.; Chand, D.; Pundle, A.; Suresh, C.G.; Ramasamy, S. Structural analysis of a penicillin V acylase from Pectobacterium atrosepticum confirms the importance of two Trp residues for activity and specificity (2016), J. Struct. Biol., 193, 85-94 .
Organisms: Pectobacterium atrosepticum, Pectobacterium atrosepticum ATCC BAA-672
Protein: pva (Q6D291) [Pectobacterium atrosepticum, Pectobacterium atrosepticum ATCC BAA-672]
Substrates and products: penicillin V + H2O -> 6-aminopenicillanic acid + phenoxyacetic acid [Pectobacterium atrosepticum, Pectobacterium atrosepticum ATCC BAA-672]
Variants: C1S (no activity) [Pectobacterium atrosepticum]; D22E (the specific activity is 10.9% compared to wild-type enzyme. Protein expression yields is 34 mg/ml compared to 262 mg/ml for the native enzyme) [Pectobacterium atrosepticum]; D22N (the specific activity is 5.1% compared to wild-type enzyme. Protein expression yields is 2.5 mg/ml compared to 262 mg/ml for the native enzyme) [Pectobacterium atrosepticum]; R19H (the specific activity is 6% compared to wild-type enzyme. Protein expression yields is 121 mg/ml compared to 262 mg/ml for the native enzyme) [Pectobacterium atrosepticum]; R215L (the specific activity is 7.4% compared to wild-type enzyme. Protein expression yields is 5.6 mg/ml compared to 262 mg/ml for the native enzyme) [Pectobacterium atrosepticum]; W23F (the specific activity is 4% compared to wild-type enzyme. Protein expression yields is 6.9 mg/ml compared to 262 mg/ml for the native enzyme) [Pectobacterium atrosepticum]; W23F/W87Y (the specific activity is 0.13% compared to wild-type enzyme. Protein expression yields is 3.3 mg/ml compared to 262 mg/ml for the native enzyme) [Pectobacterium atrosepticum]; W23I (the specific activity is 0.9% compared to wild-type enzyme. Protein expression yields is 7.1 mg/ml compared to 262 mg/ml for the native enzyme) [Pectobacterium atrosepticum]; W23I/W87N (the specific activity is 0.02% compared to wild-type enzyme. Protein expression yields is 3.6 mg/ml compared to 262 mg/ml for the native enzyme) [Pectobacterium atrosepticum]; W87N (the specific activity is 81.2% compared to wild-type enzyme. Protein expression yields is 196.8 mg/ml compared to 262 mg/ml for the native enzyme) [Pectobacterium atrosepticum]; W87Y (the specific activity is 1.5% compared to wild-type enzyme. Protein expression yields is 6.7 mg/ml compared to 262 mg/ml for the native enzyme) [Pectobacterium atrosepticum]
Crystal structure: sitting drop vapor diffusion method at 22°C, crystal structure at 2.5 A resolution [Pectobacterium atrosepticum]
Cloning: the pva gene is cloned into a pET28b plasmid vector between NcoI and XhoI restriction sites. The PVA enzyme is expressed in Escherichia coli BL21 star cells [Pectobacterium atrosepticum]
Names used: penicillin V acylase [Pectobacterium atrosepticum]

Ayakar, S.; Yadav, G. Development of novel support for penicillin acylase and its application in 6-aminopenicillanic acid production (2019), Mol. Catal., 476, 110484 .
Organisms: Escherichia coli
Protein: pac (P06875)
Substrates and products: penicillin G + H2O -> phenylacetic acid + 6-aminopenicillanic acid
Inhibitors (-): penicillin G the enzyme is covalently immobilized on aminopropyl functionalized mesocellular foam silica and is further cross-linked using glutaraldehyde without deactivation and upto 95% efficiency. The resulting biocatalyst demonstrates improved resistance to the substrate and product inhibition
Temperature optimum: 50 enzyme is covalently immobilized on aminopropyl functionalized mesocellular foam silica and is further cross-linked using glutaraldehyde; 50 60 soluble enzyme
Stability: the enzyme is covalently immobilized on aminopropyl functionalized mesocellular foam silica and is further cross-linked using glutaraldehyde without deactivation and upto 95% efficiency. The resulting biocatalyst has an activity of 1185 IU mg/l and demonstrates improved pH and thermal stability
Names used: penicillin G acylase
Temperature Range [°C]: 30 60 30°C: about 65% of maximal activity, 50-60°C: maximal activity, soluble enzyme; 30 60 30°C: about 65% of maximal activity, 60°C: about 80% of maximal activity, enzyme is covalently immobilized on aminopropyl functionalized mesocellular foam silica and is further cross-linked using glutaraldehyde
pH Optimum: 7 enzyme is covalently immobilized on aminopropyl functionalized mesocellular foam silica and is further cross-linked using glutaraldehyde; 7.5 soluble enzyme
pH Range: 6.5 8.5 pH 6.5: about 70% of maximal activity, pH 8.5: about 70% of maximal activity, enzyme is covalently immobilized on aminopropyl functionalized mesocellular foam silica and is further cross-linked using glutaraldehyde; 6.5 8.5 pH 6.5: about 85% of maximal activity, pH 8.5: about 90% of maximal activity

Philem, P.D.; Sonalkar, V.V.; Dharne, M.S.; Prabhune, A.A. Purification and partial characterization of novel penicillin V acylase from Acinetobacter sp. AP24 isolated from Loktak Lake, an Indo-Burma biodiversity hotspot (2016), Prep. Biochem. Biotechnol., 46, 524-530 .
Organisms: Acinetobacter sp. AP-24
Substrates and products: cephalosporin C + H2O -> 7-aminocephalosporanic acid + (R)-2-aminohexadioic acid (2.4% of the activity compared to penicillin V); no activity with cefaclor, cephalexin, ampicillin, dicloxacillin or cephalosporin G; penicillin V + H2O -> 6-aminopenicillanic acid + phenoxyacetic acid (the enzyme is highly specific towards penicillin V)
Function: metabolism (the enzyme is producde in a constitutive manner)
Localisation: intracellular
Subunits: homotetramer (4 * 34000, MALDI-TOF)
Molecular weight: 137000 Da (gel filtration)
pH optimum: 7.5
pH range: 6-8 (pH 6.0: about 40% of maximal activity, pH 8.0: about 50% of maximal activity)
Temperature optimum: 40 °C
Temperature range: 30-45 °C (30°C: about 60% of maximal activity, 45°C: about 45% of maximal activity)
pH stability: 5-9 (25°C, 2 h, stable)
Thermal stability: 30 °C (1 h, about 20% loss of activity); 40 °C (1 h, about 25% loss of activity); 50 °C (1 h, about 90% loss of activity)
Application: industry (penicillin acylase are industrially important enzymes that break down different penicillins to give 6-amino penicillanic acid, the precursor for synthesis of semi synthetic penicillins and cephalosporins antibiotics); pharmacology (penicillin acylases are pharmaceutically important enzymes widely used in the synthesis of semi synthetic beta lactam antibiotics)
Names used: penicillin V acylase

Chand, D.; Varshney, N.; Ramasamy, S.; Panigrahi, P.; Brannigan, J.A.; Wilkinson, A.J.; Suresh, C.G. Structure mediation in substrate binding and post-translational processing of penicillin acylases Information from mutant structures of Kluyvera citrophila penicillin G acylase (2015), Protein Sci., 24, 1660-1670 .
Organisms: Kluyvera cryocrescens
Protein: pac (P07941)
Substrates and products: penicillin G + H2O -> phenylacetate + 6-aminopenicillanate
KM: 2.7 mM for penicillin G (pH 7.5, 50°C)
Specific activity: 62.5 µmol/min/mg (pH 7.5, 50°C)
Post-translational modification: proteolytic modification (the enzyme is expressed as a 93000 Da inactive precursor in the cytoplasm which is directed to the periplasmic space by the 26 amino acid residue signal peptide. Subsequently, the spacer peptide is cleaved off by autocatalytic processing to generate the mature and active enzyme)
Variants: S1C (replacement of serine of the beta-subunit with cysteine results in a fully processed but inactive enzyme); S1G (the second mutant in which the N-terminal serine is replaced by glycine remains in the unprocessed and inactive form)
Subunits: heterodimer (1 * 23000 (alpha-subunit) + 1 * 63000 (beta-subunit))
pH optimum: 7.5
pH range: 7-8 (the enzyme is active over the pH range 7.0-8.0)
Temperature optimum: 50 °C (assay at)
pH stability: 4-10 (stable); 10 (23°C, 8 h, the enzyme retains 80% of its activity)
Thermal stability: 60 °C (30 min, complete loss of activity)
Crystal structure: crystals of both mutants S1C and S1G belong to space group P1 with four molecules in the asymmetric unit. The three-dimensional structures of these mutants are refined at resolutions 2.8 A and 2.5 A, respectively. Comparison of the structures with similar structures of Escherichia coli PGA (EcPGA) reveals various conformational changes that lead to autocatalytic processing and consequent removal of the spacer peptide
Cloning: expression in Escherichia coli strain BL21 pLys (DE3)
Names used: penicillin G acylase

Nupur, N.; Ashish, E.Y.; Debnath, M. Preparation and biochemical property of penicillin G amidase-loaded alginate and alginate/chitosan hydrogel beads (2016), Recent Pat. Biotechnol., 10, 121-132 .
Organisms: Escherichia coli
Substrates and products: penicillin G + H2O -> 6-aminopenicillanic acid + phenylacetic acid
KM: 56.19 mM for penicillin G (soluble enzyme, pH and temperature not specified in the publication); 64.84 mM for penicillin G (enzyme immobilized on alginate beads, pH and temperature not specified in the publication); 87.08 mM for penicillin G (enzyme immobilized on alginate/chitosan hybrid beads, pH and temperature not specified in the publication)
Temperature optimum: 40 °C (soluble enzyme); 50 °C (enzyme immobilized on alginate/chitosan hybrid beads and enzyme immobilized on alginate beads)
Temperature range: 30-70 °C (30°C: about 85% of maximal activity, 70°C: about 85% of maximal activity, enzyme immobilized on alginate/chitosan hybrid beads); 30-70 °C (30°C: about 95% of maximal activity, 70°C: about 65% of maximal activity, soluble enzyme)
pH stability: 10 (stability of the enzyme immobilized on alginate/chitosan hybrid beads is higher that that of the enzyme immobilized an alginate.)
Thermal stability: 70 °C (thermal stability of the enzyme immobilized on alginate/chitosan hybrid beads is much higher that that of the soluble enzyme)
Stability: enzyme immobilized on alginate/chitosan hybrid beads can be reused more times as compared to enzyme immobilized on alginate beads; enzyme immobilized on alginate/chitosan hybrid beads shows higher operational stability compared to enzyme immobilized on alginate beads
Storage: enzyme immobilized on alginate/chitosan hybrid beads shows higher storage stability compared to enzyme immobilized on alginate beads
Application: synthesis (enzyme immobilized on alginate/chitosan hybrid beads can be used on large scale for the synthesis of beta-lactam)
Names used: Penicillin G amidase